RAB23 (RAB23, member RAS oncogene family)
Signalling relations curated in SPIKE. Organism: Homo sapiens.

- Member of: Rab GTPases (family)